Ern1 (MGI:MGI:1930134)
GO-CAM causal activity model. Organism: Mus musculus.

Annotated activities:
- Ern1 has RNA endonuclease activity [PMID 15601821]
- Ern1 acts causally upstream of or within intrinsic apoptotic signaling pathway in response to endoplasmic reticulum stress [PMID 11146108]
- Ern1 acts causally upstream of or within protein autophosphorylation [PMID 11430819]
- Ern1 acts causally upstream of or within endoplasmic reticulum unfolded protein response [PMID 15601821]
Other statements:
- Ern1 (located in endoplasmic reticulum membrane) [PMID 9755171]
- Ern1 (located in mitochondrion) [PMID 23028046]